Target: COG5
Organism: Homo sapiens
Identifier: Q9UP83
Protein name: Conserved oligomeric Golgi complex subunit 5

Regulation collected from pathway and interaction resources:
1. AR (Androgen receptor) regulates transcription of COG5 [HTRIdb; PMID 20610535]
2. E2F4 (Transcription factor E2F4) regulates transcription of COG5 [HTRIdb; PMID 17531812]
3. ESR2 (Estrogen receptor beta) induces transcription of COG5 [HTRI, HTRIdb, DoRothEA confidence D; PMID 20034404]
4. Binding partners, no direction known: APC [SPIKE; PMID 20936779]; COG4 [HINT, HPRD, SPIKE; PMID 11929878, 11980916, 15047703, 33961781, 17145710]; COG7 [HINT, HPRD, SPIKE; PMID 15047703, 26871637, 33961781, 17145710]; RAC1 [SPIKE; PMID 20936779]

Intercellular roles and location: intracellular